MNXR156559: Lipopolysaccharide with a short O-antigenconsisting of 15 repeat unitsgroup O:60 export

Reaction: Periplasmic lipopolysaccharide group O:60 with a short O antigen polysaccharide (MNXM1092179) [side 1] = Periplasmic lipopolysaccharide group O:60 with a short O antigen polysaccharide (MNXM1092179) [side 2]
Mass and charge balanced. Transport between compartments.

The same reaction in each source database:
- BiGG EX_LPS60_ST_e (Lipopolysaccharide with a short O-antigenconsisting of 15 repeat unitsgroup O:60 export): Periplasmic lipopolysaccharide group O:60 with a short O antigen polysaccharide [model boundary] = Periplasmic lipopolysaccharide group O:60 with a short O antigen polysaccharide [extracellular]
- BiGG LPS60TST (Lipopolysaccharide with a short O-antigen consisting of 15 repeat units group O:60 lpt translocase via ATP binding cassette): Periplasmic lipopolysaccharide group O:60 with a short O antigen polysaccharide [extracellular] = Periplasmic lipopolysaccharide group O:60 with a short O antigen polysaccharide [periplasm]
